Organism: Homo sapiens
Specific function: Key regulator of transforming growth factor beta (TGFB1, TGFB2 and TGFB3) that controls TGF-beta activation by maintaining it in a latent state during storage in extracellular space. Associates specifically via disulfide bonds with the Latency-associated peptide (LAP), which is the regulatory chain of TGF-beta, and regulates integrin-dependent activation of TGF-beta.
Domains: EGF_CA (PF07645), TB (PF00683), cEGF (PF12662)

Associated metabolites
TGF-beta

Gene Ontology
Biological process: positive regulation of mesenchymal stem cell proliferation; elastic fiber assembly; negative regulation of chondrocyte differentiation; positive regulation of bone resorption; lung saccule development; bone morphogenesis; transforming growth factor beta receptor signaling pathway; bone remodeling; negative regulation of bone mineralization; transforming growth factor beta activation; positive regulation of mesenchymal stem cell differentiation
Cellular component: collagen-containing extracellular matrix; extracellular vesicular exosome; extracellular region
Molecular function: transforming growth factor beta binding; calcium ion binding

References
PMID 15489334, PMID 17974005, PMID 27339457, PMID 10743502, PMID 12154076, PMID 9620332, PMID 10930463, PMID 11104663, PMID 16157329, PMID 19344874, PMID 27068007

Protein: Latent-transforming growth factor beta-binding protein 3 (gene LTBP3, UniProt Q9NS15, HMDBP14481); also called LTBP-3